Curated chemical-gene interactions, Comparative Toxicogenomics Database
Organism: Homo sapiens

Interactions in context:
- 2-(4-morpholinyl)-8-phenyl-4H-1-benzopyran-4-one promotes the reaction [the compound inhibits the reaction [TNF protein results in increased phosphorylation of AKT1 protein]] (PMID 32613688)
- the compound inhibits the reaction [TNF protein results in increased phosphorylation of AKT1 protein] (PMID 32613688)
- 2-(4-morpholinyl)-8-phenyl-4H-1-benzopyran-4-one promotes the reaction [the compound inhibits the reaction [TNF protein results in increased expression of IL1B mRNA]] (PMID 32613688)
- 2-(4-morpholinyl)-8-phenyl-4H-1-benzopyran-4-one promotes the reaction [the compound inhibits the reaction [TNF protein results in increased secretion of IL1B protein]] (PMID 32613688)
- ethyl 6-(N-(2-chloro-4-fluorophenyl)sulfamoyl)cyclohex-1-ene-1-carboxylate promotes the reaction [the compound inhibits the reaction [TNF protein results in increased expression of IL1B mRNA]] (PMID 32613688)
- the compound inhibits the reaction [TNF protein results in increased expression of IL1B mRNA] (PMID 32613688)
- the compound inhibits the reaction [TNF protein results in increased secretion of IL1B protein] (PMID 32613688)
- 2-(4-morpholinyl)-8-phenyl-4H-1-benzopyran-4-one promotes the reaction [the compound inhibits the reaction [TNF protein results in increased expression of IL6 mRNA]] (PMID 32613688)
- 2-(4-morpholinyl)-8-phenyl-4H-1-benzopyran-4-one promotes the reaction [the compound inhibits the reaction [TNF protein results in increased secretion of IL6 protein]] (PMID 32613688)
- ethyl 6-(N-(2-chloro-4-fluorophenyl)sulfamoyl)cyclohex-1-ene-1-carboxylate promotes the reaction [the compound inhibits the reaction [TNF protein results in increased expression of IL6 mRNA]] (PMID 32613688)
- ethyl 6-(N-(2-chloro-4-fluorophenyl)sulfamoyl)cyclohex-1-ene-1-carboxylate promotes the reaction [the compound inhibits the reaction [TNF protein results in increased secretion of IL6 protein]] (PMID 32613688)
- pyrrolidine dithiocarbamic acid promotes the reaction [the compound inhibits the reaction [TNF protein results in increased expression of IL6 mRNA]] (PMID 32613688)
- pyrrolidine dithiocarbamic acid promotes the reaction [the compound inhibits the reaction [TNF protein results in increased secretion of IL6 protein]] (PMID 32613688)
- the compound inhibits the reaction [TNF protein results in increased expression of IL6 mRNA] (PMID 32613688)
- the compound inhibits the reaction [TNF protein results in increased secretion of IL6 protein] (PMID 32613688)
- 2-(4-morpholinyl)-8-phenyl-4H-1-benzopyran-4-one inhibits the reaction [the compound inhibits the reaction [TNF protein results in increased secretion of MMP1 protein]] (PMID 32613688)
- 2-(4-morpholinyl)-8-phenyl-4H-1-benzopyran-4-one promotes the reaction [the compound inhibits the reaction [TNF protein results in increased expression of MMP1 mRNA]] (PMID 32613688)
- ethyl 6-(N-(2-chloro-4-fluorophenyl)sulfamoyl)cyclohex-1-ene-1-carboxylate inhibits the reaction [the compound inhibits the reaction [TNF protein results in increased secretion of MMP1 protein]] (PMID 32613688)
- ethyl 6-(N-(2-chloro-4-fluorophenyl)sulfamoyl)cyclohex-1-ene-1-carboxylate promotes the reaction [the compound inhibits the reaction [TNF protein results in increased expression of MMP1 mRNA]] (PMID 32613688)
- pyrrolidine dithiocarbamic acid inhibits the reaction [the compound inhibits the reaction [TNF protein results in increased secretion of MMP1 protein]] (PMID 32613688)
- pyrrolidine dithiocarbamic acid promotes the reaction [the compound inhibits the reaction [TNF protein results in increased expression of MMP1 mRNA]] (PMID 32613688)
- the compound inhibits the reaction [TNF protein results in increased expression of MMP1 mRNA] (PMID 32613688)
- the compound inhibits the reaction [TNF protein results in increased secretion of MMP1 protein] (PMID 32613688)
- ethyl 6-(N-(2-chloro-4-fluorophenyl)sulfamoyl)cyclohex-1-ene-1-carboxylate promotes the reaction [the compound inhibits the reaction [TNF protein results in increased expression of MYD88 protein]] (PMID 32613688)
- the compound inhibits the reaction [TNF protein results in increased expression of MYD88 protein] (PMID 32613688)
- pyrrolidine dithiocarbamic acid promotes the reaction [the compound inhibits the reaction [TNF protein results in increased phosphorylation of RELA protein]] (PMID 32613688)
- the compound inhibits the reaction [TNF protein results in increased phosphorylation of RELA protein] (PMID 32613688)
- ethyl 6-(N-(2-chloro-4-fluorophenyl)sulfamoyl)cyclohex-1-ene-1-carboxylate promotes the reaction [the compound inhibits the reaction [TNF protein results in increased expression of TLR4 protein]] (PMID 32613688)
- the compound inhibits the reaction [TNF protein results in increased expression of TLR4 protein] (PMID 32613688)
- 2-(4-morpholinyl)-8-phenyl-4H-1-benzopyran-4-one promotes the reaction [the compound inhibits the reaction [TNF protein results in increased secretion of Dinoprostone]] (PMID 32613688)
- 2-(4-morpholinyl)-8-phenyl-4H-1-benzopyran-4-one promotes the reaction [the compound inhibits the reaction [TNF protein results in increased secretion of Nitric Oxide]] (PMID 32613688)
- ethyl 6-(N-(2-chloro-4-fluorophenyl)sulfamoyl)cyclohex-1-ene-1-carboxylate promotes the reaction [the compound inhibits the reaction [TNF protein results in increased secretion of Dinoprostone]] (PMID 32613688)
- ethyl 6-(N-(2-chloro-4-fluorophenyl)sulfamoyl)cyclohex-1-ene-1-carboxylate promotes the reaction [the compound inhibits the reaction [TNF protein results in increased secretion of Nitric Oxide]] (PMID 32613688)
- pyrrolidine dithiocarbamic acid promotes the reaction [the compound inhibits the reaction [TNF protein results in increased secretion of Dinoprostone]] (PMID 32613688)
- pyrrolidine dithiocarbamic acid promotes the reaction [the compound inhibits the reaction [TNF protein results in increased secretion of Nitric Oxide]] (PMID 32613688)
- the compound inhibits the reaction [TNF protein results in increased secretion of Dinoprostone] (PMID 32613688)
- the compound inhibits the reaction [TNF protein results in increased secretion of Nitric Oxide] (PMID 32613688)

Compound: rhodojaponin II (MeSH C000656713)
